# TREML1
Organism: Homo sapiens
Identifier: Q86YW5
Protein name: Trem-like transcript 1 protein

Regulation collected from pathway and interaction resources:
1. KIR3DL1 (Killer cell immunoglobulin-like receptor 3DL1) acts on TREML1 [Cellinker; PMID 32589946]

Intercellular roles and location: adhesion, cell adhesion, cell surface, intracellular, plasma membrane, plasma membrane transmembrane, receptor, transmembrane, transmembrane predicted